mTOR Signaling and Potential Therapeutic Targeting in Meningioma
mTOR Signaling and Potential Therapeutic Targeting in Meningioma. Benjamin Pinker, et al. Int J Mol Sci. 2022 Feb;23(4):1978. PMC8876623, F1

The activation of the mTORC1 complex. (A) The loss of NF2 is associated with increased mTORC1 activity via an unknown mechanism [,]. Contact inhibition, an important mechanism in meningeal cells, is reported to be involved in the upstream regulation of the protein. The contact inhibition is mediated by multiple proteins, such as RTKs, CD44, and integrin beta-1 [,,,,]. (*) The ensuing activation of the merlin protein leads to mTORC1 inhibition through a poorly understood mechanism [,]. (B) The PI3K/Akt/mTOR pathway is a critical pathway in cell proliferation. The pathway is triggered by growth factors stimulative of RTK receptors []. The ensuing steps result in control of the TSC1/2 complex, the principal regulator of mTORC1 complex activity. TSC1/2 acts via Rheb, which activates the mTORC1 complex in the GTP-bound form to drive cell proliferation [,,,,,].

Automatic matches of the figure's words to Homo sapiens gene names (unchecked): CD44, NF2, AN, PTEN, RHEB, TSC1, DEPTOR, MLST8, PDK1
Automatic matches of the figure's words to Mus musculus gene names (unchecked): 106821731, Cd44, Pten, Rheb, Tsc1, Deptor, Mtor, Mlst8, Pdk1
